a bacteriochlorophyllide e (cpd37572) in ModelSEED biochemistry

formula C32H27MgN4O5R2, charge -1; SMILES *CC1=C(C=O)C2=[N+]3C1=Cc1c(*)c4c5[n]1[Mg-2]31[n]3c(c(C(C)O)c(C)c3=C(C)C3=[N+]1C(=C5CC4=O)[C@@H](CCC(=O)[O-])[C@@H]3C)=C2

ChEBI 136512

Formed in:
- H2O + 2 S-Adenosyl-L-methionine + a bacteriochlorophyllide c <=> 2 L-Methionine + 2 H+ + 2 5'-Deoxyadenosine + a bacteriochlorophyllide e (rxn53289)
- a 7(1),7(1)-dihydroxybacteriochlorophyllide c <=> H2O + a bacteriochlorophyllide e (rxn53291)